Candidate Homo sapiens genes, from OCR of the figure and alias matching: UCA1, MIR613, CDK12, GAS5

Caption: Brief sketch map of our conclusions in this review. (a) A certain lncRNA regulates chemoresistance in a subtype of BC cell via various signalling pathways; (b) a certain lncRNA induces different subtypes of BC cells to resist chemotherapeutic agents via the same signalling pathway; (c) a certain subtype of BC cell is regulated by various lncRNAs via the same signalling pathway. (d) The lncRNAs UCA1, ROR and GAS5 are used as examples to provide a further detailed explanation.
Paper: The Mechanisms of lncRNA-Mediated Multidrug Resistance and the Clinical Application Prospects of lncRNAs in Breast Cancer. Pingting Ye, et al. Cancers (Basel). 2022 May;14(9):2101. PMC9103444, F8
Pathway figure: Mechanisms of lncRNA-Mediated Multidrug Resistance and the Clinical Application Prospects of lncRNAs in Breast Cancer
